Curated chemical-gene interactions, Comparative Toxicogenomics Database
Organism: Mus musculus

Interactions in context:
- MTRR protein affects the abundance of the compound (PMID 17369066)

Compound: 5-methyltetrahydrofolate (MeSH C005984)
